Reaction catalysed:
- diphthine methyl ester-[translation elongation factor 2] + H2O = diphthine-[translation elongation factor 2] + methanol + H(+)
Rhea reactions: diphthine methyl ester-[translation elongation factor 2] + H2O = diphthine-[translation elongation factor 2] + methanol + H(+) (RHEA:42656)
Pathways recorded on its proteins:
- Protein modification; peptidyl-diphthamide biosynthesis (5)

Swiss-Prot proteins (5 in 5 organisms):
- Dictyostelium discoideum (Social amoeba): wdr85 (Q55C80)
- Homo sapiens (Human): DPH7 (Q9BTV6)
- Mus musculus (Mouse): Dph7 (Q9CYU6)
- Saccharomyces cerevisiae (strain ATCC 204508 / S288c) (Baker's yeast): RRT2 (P38332)
- Schizosaccharomyces pombe (strain 972 / ATCC 24843) (Fission yeast): rrt2 (O74865)

This is EC 3.1.1.97, methylated diphthine methylhydrolase.
Other names: diphthine methylesterase
Class: Hydrolases (EC 3.-.-.-) > Acting on ester bonds (EC 3.1.-.-) > Carboxylic ester hydrolases (EC 3.1.1.-)
Comments:
- The protein is only present in eukaryotes.
